A mathematical model (Mus musculus)

Compartments: cytoplasm (size 1) GO:0005737; nucleus (size 1) GO:0005634

Species
- IkBalpha [cytoplasm]: initial 0.1; UniProt Q9Z1E3 Nfkbia
- NFkB [cytoplasm]: initial 0.1; UniProt P25799 Nfkb1
- IkBalpha_NFkB [cytoplasm]: initial 0; UniProt P25799 Nfkb1; UniProt Q9Z1E3 Nfkbia
- IkBbeta [cytoplasm]: initial 0; UniProt Q60778 Nfkbib
- IkBbeta_NFkB [cytoplasm]: initial 0; UniProt Q60778 Nfkbib; UniProt P25799 Nfkb1
- IkBeps [cytoplasm]: initial 0; UniProt O54910 Nfkbie
- IkBeps_NFkB [cytoplasm]: initial 0; UniProt O54910 Nfkbie; UniProt P25799 Nfkb1
- IKK_IkBalpha [cytoplasm]: initial 0; UniProt O88351 Ikbkb; UniProt O88522 Ikbkg; UniProt Q60680 Chuk; UniProt Q9Z1E3 Nfkbia
- IKK_IkBalpha_NFkB [cytoplasm]: initial 0; UniProt O88351 Ikbkb; UniProt O88522 Ikbkg; UniProt Q60680 Chuk; UniProt Q9Z1E3 Nfkbia; UniProt P25799 Nfkb1
- IKK [cytoplasm]: initial 0; UniProt O88351 Ikbkb; UniProt O88522 Ikbkg; UniProt Q60680 Chuk
- IKK_IkBbeta [cytoplasm]: initial 0; UniProt O88351 Ikbkb; UniProt O88522 Ikbkg; UniProt Q60680 Chuk; UniProt Q60778 Nfkbib
- IKK_IkBbeta_NFkB [cytoplasm]: initial 0; UniProt Q60680 Chuk; UniProt O88351 Ikbkb; UniProt O88522 Ikbkg; UniProt Q60778 Nfkbib; UniProt P25799 Nfkb1
- IKK_IkBeps [cytoplasm]: initial 0; UniProt O88351 Ikbkb; UniProt O88522 Ikbkg; UniProt Q60680 Chuk; UniProt O54910 Nfkbie
- IKK_IkBeps_NFkB [cytoplasm]: initial 0; UniProt O54910 Nfkbie; UniProt O88351 Ikbkb; UniProt O88522 Ikbkg; UniProt Q60680 Chuk; UniProt P25799 Nfkb1
- NFkB_nuc [nucleus]: initial 0.001; UniProt P25799 Nfkb1
- IkBalpha_nuc [nucleus]: initial 0; UniProt Q9Z1E3 Nfkbia
- IkBalpha_nuc_NFkB_nuc [nucleus]: initial 0; UniProt Q9Z1E3 Nfkbia; UniProt P25799 Nfkb1
- IkBbeta_nuc [nucleus]: initial 0; UniProt Q60778 Nfkbib
- IkBbeta_nuc_NFkB_nuc [nucleus]: initial 0; UniProt Q60778 Nfkbib; UniProt P25799 Nfkb1
- IkBeps_nuc [nucleus]: initial 0; UniProt O54910 Nfkbie
- IkBalpha_transcript [nucleus]: initial 0
- IkBbeta_transcript [nucleus]: initial 0
- IkBeps_transcript [nucleus]: initial 0
- IkBeps_nuc_NFkB_nuc [nucleus]: initial 0; UniProt O54910 Nfkbie; UniProt P25799 Nfkb1

Reactions
1. NFkB-IkBalpha complex formation: NFkB [cytoplasm] + IkBalpha [cytoplasm] <=> IkBalpha_NFkB [cytoplasm]
   rate = cytoplasm * (a4 * IkBalpha * NFkB - d4 * IkBalpha_NFkB)
   GO:0005515
2. NFkB-IkBbeta complex formation: NFkB [cytoplasm] + IkBbeta [cytoplasm] <=> IkBbeta_NFkB [cytoplasm]
   rate = cytoplasm * (a5 * IkBbeta * NFkB - d5 * IkBbeta_NFkB)
   GO:0005515
3. NFkB-IkBeps complex formation: NFkB [cytoplasm] + IkBeps [cytoplasm] <=> IkBeps_NFkB [cytoplasm]
   rate = cytoplasm * (a6 * IkBeps * NFkB - d6 * IkBeps_NFkB)
   GO:0005515
4. NFkB-binary IKK IkBalpha complex formation: NFkB [cytoplasm] + IKK_IkBalpha [cytoplasm] <=> IKK_IkBalpha_NFkB [cytoplasm]
   rate = cytoplasm * (a4 * IKK_IkBalpha * NFkB - d4 * IKK_IkBalpha_NFkB)
   GO:0043623, GO:0005515
5. IkBalpha degradation: IKK_IkBalpha_NFkB [cytoplasm] => NFkB [cytoplasm] + IKK [cytoplasm]
   rate = cytoplasm * r4 * IKK_IkBalpha_NFkB
   GO:0044257, EC 2.7.11.10
6. NFkB binary IKK IkBbeta complex formation: NFkB [cytoplasm] + IKK_IkBbeta [cytoplasm] <=> IKK_IkBbeta_NFkB [cytoplasm]
   rate = cytoplasm * (a5 * IKK_IkBbeta * NFkB - d5 * IKK_IkBbeta_NFkB)
   GO:0043623, GO:0005515
7. IkBbeta degradation: IKK_IkBbeta_NFkB [cytoplasm] => NFkB [cytoplasm] + IKK [cytoplasm]
   rate = cytoplasm * r5 * IKK_IkBbeta_NFkB
   GO:0044257, EC 2.7.11.10
8. NFkB binary IKK IkBeps complex formation: NFkB [cytoplasm] + IKK_IkBeps [cytoplasm] <=> IKK_IkBeps_NFkB [cytoplasm]
   rate = cytoplasm * (a6 * IKK_IkBeps * NFkB - d6 * IKK_IkBeps_NFkB)
   GO:0043623, GO:0005515
9. IkBeps degradation: IKK_IkBeps_NFkB [cytoplasm] => NFkB [cytoplasm] + IKK [cytoplasm]
   rate = cytoplasm * r6 * IKK_IkBeps_NFkB
   GO:0044257, EC 2.7.11.10
10. IkBalpha degradation: IkBalpha_NFkB [cytoplasm] => NFkB [cytoplasm]
   rate = cytoplasm * deg4 * IkBalpha_NFkB
   GO:0044257
11. IkBbeta degradation: IkBbeta_NFkB [cytoplasm] => NFkB [cytoplasm]
   rate = cytoplasm * deg4 * IkBbeta_NFkB
   GO:0044257
12. IkBeps degradation: IkBeps_NFkB [cytoplasm] => NFkB [cytoplasm]
   rate = cytoplasm * deg4 * IkBeps_NFkB
   GO:0044257
13. NFkB translocation: NFkB [cytoplasm] <=> NFkB_nuc [nucleus]
   rate = cytoplasm * k1 * NFkB - nucleus * k01 * NFkB_nuc
   GO:0000060
14. NFkB-IkBalpha complex formation: NFkB_nuc [nucleus] + IkBalpha_nuc [nucleus] <=> IkBalpha_nuc_NFkB_nuc [nucleus]
   rate = nucleus * (a4 * IkBalpha_nuc * NFkB_nuc - d4 * IkBalpha_nuc_NFkB_nuc)
   GO:0043623, GO:0005515
15. NFkB-IkBbeta complex formation: NFkB_nuc [nucleus] + IkBbeta_nuc [nucleus] <=> IkBbeta_nuc_NFkB_nuc [nucleus]
   rate = nucleus * (a5 * IkBbeta_nuc * NFkB_nuc - d5 * IkBbeta_nuc_NFkB_nuc)
   GO:0043623, GO:0005515
16. NFkB-IkBeps complex formation: NFkB_nuc [nucleus] + IkBeps_nuc [nucleus] <=> IkBeps_nuc_NFkB_nuc [nucleus]
   rate = nucleus * (a6 * IkBeps_nuc * NFkB_nuc - d6 * IkBeps_nuc_NFkB_nuc)
   GO:0043623, GO:0005515
17. IkBalpha transcription: (nothing) => IkBalpha_transcript [nucleus]
   rate = nucleus * tr2a
   GO:0006351
18. IkBalpha inducible transcription: (nothing) => IkBalpha_transcript [nucleus]
   modifier: NFkB_nuc [nucleus] (raises the rate)
   rate = nucleus * tr2 * NFkB_nuc^2
   GO:0006351
19. IkBalpha transcript degradation: IkBalpha_transcript [nucleus] => (nothing)
   rate = nucleus * tr3 * IkBalpha_transcript
   GO:0006402
20. IkBbeta transcription: (nothing) => IkBbeta_transcript [nucleus]
   rate = nucleus * tr2b
   GO:0006351
21. IkBbeta transcript degradation: IkBbeta_transcript [nucleus] => (nothing)
   rate = nucleus * tr3 * IkBbeta_transcript
   GO:0006402
22. IkBeps transcription: (nothing) => IkBeps_transcript [nucleus]
   rate = nucleus * tr2e
   GO:0006351
23. IkBeps transcript degradation: IkBeps_transcript [nucleus] => (nothing)
   rate = nucleus * tr3 * IkBeps_transcript
   GO:0006402
24. IKK-IkBalpha complex formation: IKK [cytoplasm] + IkBalpha [cytoplasm] <=> IKK_IkBalpha [cytoplasm]
   rate = cytoplasm * (a1 * IkBalpha * IKK - d1 * IKK_IkBalpha)
   GO:0043623, GO:0005515
25. IkBalpha synthesis: (nothing) => IkBalpha [cytoplasm]
   modifier: IkBalpha_transcript [nucleus] (raises the rate)
   rate = nucleus * tr1 * IkBalpha_transcript
   GO:0006412
26. IkBalpha degradation: IkBalpha [cytoplasm] => (nothing)
   rate = cytoplasm * deg1 * IkBalpha
   GO:0044257
27. IkBalpha translocation: IkBalpha [cytoplasm] <=> IkBalpha_nuc [nucleus]
   rate = cytoplasm * tp1 * IkBalpha - nucleus * tp2 * IkBalpha_nuc
   GO:0000060
28. IKK-IkBbeta complex formation: IKK [cytoplasm] + IkBbeta [cytoplasm] <=> IKK_IkBbeta [cytoplasm]
   rate = cytoplasm * (a2 * IkBbeta * IKK - d2 * IKK_IkBbeta)
   GO:0043623, GO:0005515
29. IkBbeta synthesis: (nothing) => IkBbeta [cytoplasm]
   modifier: IkBbeta_transcript [nucleus] (raises the rate)
   rate = nucleus * tr1 * IkBbeta_transcript
   GO:0006412
30. IkBbeta degradation: IkBbeta [cytoplasm] => (nothing)
   rate = cytoplasm * deg1 * IkBbeta
   GO:0044257
31. IkBbeta translocation: IkBbeta [cytoplasm] <=> IkBbeta_nuc [nucleus]
   rate = cytoplasm * 0.5 * tp1 * IkBbeta - nucleus * 0.5 * tp2 * IkBbeta_nuc
   GO:0000060
32. IKK-IkBeps complex formation: IKK [cytoplasm] + IkBeps [cytoplasm] <=> IKK_IkBeps [cytoplasm]
   rate = cytoplasm * (a3 * IkBeps * IKK - d3 * IKK_IkBeps)
   GO:0043623, GO:0005515
33. IkBeps synthesis: (nothing) => IkBeps [cytoplasm]
   modifier: IkBeps_transcript [nucleus] (raises the rate)
   rate = nucleus * tr1 * IkBeps_transcript
   GO:0006412
34. IkBeps degradation: IkBeps [cytoplasm] => (nothing)
   rate = cytoplasm * deg1 * IkBeps
   GO:0044257
35. IkBeps translocation: IkBeps [cytoplasm] <=> IkBeps_nuc [nucleus]
   rate = cytoplasm * 0.5 * tp1 * IkBeps - nucleus * 0.5 * tp2 * IkBeps_nuc
   GO:0000060
36. IKK-binary IkBalpha NFkB complex formation: IKK [cytoplasm] + IkBalpha_NFkB [cytoplasm] <=> IKK_IkBalpha_NFkB [cytoplasm]
   rate = cytoplasm * (a7 * IKK * IkBalpha_NFkB - d1 * IKK_IkBalpha_NFkB)
   GO:0005515, GO:0043623
37. IkBalpha_NFkB translocation: IkBalpha_nuc_NFkB_nuc [nucleus] => IkBalpha_NFkB [cytoplasm]
   rate = nucleus * k2 * IkBalpha_nuc_NFkB_nuc
   GO:0006611
38. IKK binary IkBbeta NFkB complex formation: IKK [cytoplasm] + IkBbeta_NFkB [cytoplasm] <=> IKK_IkBbeta_NFkB [cytoplasm]
   rate = cytoplasm * (a8 * IKK * IkBbeta_NFkB - d2 * IKK_IkBbeta_NFkB)
   GO:0005515, GO:0043623
39. IkBbeta_NFkB translocation: IkBbeta_nuc_NFkB_nuc [nucleus] => IkBbeta_NFkB [cytoplasm]
   rate = nucleus * k2_IkBbeta_nuc_NFkB_nuc * (fr_after_trigger + flag_for_after_trigger) * IkBbeta_nuc_NFkB_nuc
   with k2_IkBbeta_nuc_NFkB_nuc = 0.0069
   GO:0006611
40. IKK binary IkBeps NFkB complex formation: IKK [cytoplasm] + IkBeps_NFkB [cytoplasm] <=> IKK_IkBeps_NFkB [cytoplasm]
   rate = cytoplasm * (a9 * IKK * IkBeps_NFkB - d3 * IKK_IkBeps_NFkB)
   GO:0005515, GO:0043623
41. IkBeps_NFkB translocation: IkBeps_nuc_NFkB_nuc [nucleus] => IkBeps_NFkB [cytoplasm]
   rate = nucleus * 0.5 * k2_eps * IkBeps_nuc_NFkB_nuc
   GO:0006611
42. IkBalpha degradation: IKK_IkBalpha [cytoplasm] => IKK [cytoplasm]
   rate = cytoplasm * r1 * IKK_IkBalpha
   EC 2.7.11.10, GO:0044257
43. IkBbeta degradation: IKK_IkBbeta [cytoplasm] => IKK [cytoplasm]
   rate = cytoplasm * r2 * IKK_IkBbeta
   EC 2.7.11.10, GO:0044257
44. IkBeps degradation: IKK_IkBeps [cytoplasm] => IKK [cytoplasm]
   rate = cytoplasm * r3 * IKK_IkBeps
   EC 2.7.11.10, GO:0044257
45. IKK consumption: IKK [cytoplasm] => (nothing)
   rate = cytoplasm * k02 * IKK

Rules and equations
- Total_IkBbeta = IkBbeta + IkBbeta_NFkB + IKK_IkBbeta + IKK_IkBbeta_NFkB
- Total_IkBeps = IkBeps + IkBeps_NFkB + IKK_IkBeps + IKK_IkBeps_NFkB
- Total_IkBalpha = IkBalpha + IkBalpha_NFkB + IKK_IkBalpha + IKK_IkBalpha_NFkB
- Total_NFkBn = IkBbeta_nuc_NFkB_nuc + NFkB_nuc
- d(fr_after_trigger)/dt = trigger_value * (-0.5) / (1 + time - 2000)^2

Parameters
a4 = 30; d4 = 0.03; a5 = 30; d5 = 0.03; a6 = 30; d6 = 0.03; r4 = 1.224; r5 = 0.45; r6 = 0.66; deg4 = 0.00135; k1 = 5.4; k01 = 0.0048
tr2a = 9.25e-05; tr2 = 0.99; tr3 = 0.0168; tr2b = 1.068e-05; tr2e = 7.62e-06; a1 = 1.35; d1 = 0.075; tr1 = 0.2448; deg1 = 0.00678; tp1 = 0.018; tp2 = 0.012; a2 = 0.36
d2 = 0.105; a3 = 0.54; d3 = 0.105; a7 = 11.1; k2 = 0.828; a8 = 2.88; k2_beta = 0.624; a9 = 4.2; k2_eps = 0.624; r1 = 0.2442; r2 = 0.09; r3 = 0.132
k02 = 0.0072; trigger_value = 0; fr = 1; fr_after_trigger = 0.5; flag_for_after_trigger = 0.5

Events
- event_0000001: when time >= 2000 and trigger_value = 0, set IKK = 0.1, trigger_value = 1, flag_for_after_trigger = 0

This is Hoffmann2002_WT_IkBNFkB_Signaling (BioModels BIOMD0000000140).

Organism: Mus musculus
Publication: PMID 12424381
Annotated as: KEGG mmu04660, GO:0007249

This model corresponds to the IkB-NFkB signaling in wild type cells and reproduces the dynamics of the species as depicted in Figure 2 F of the paper. The authors mention that the simulation is carried out in three phases, where the steady state values of the species in one phase are fed to the succeding phase. This model captures the simulation dynamics of two phases and makes use of the event section to introduce the stimulus and thereby transition to the next phase. Accordingly, a few terms have been introduced that make this transition possible, this in no way compromises the original model. Also, the simulation plots are not an exact reproduction of the figures in the paper, they do however match the simulation results that the authors shared with us. Model was successfully tested on MathSBML.